A biochemical reaction

Equation:
9(S)-HPODE <=> Colneleate + H2O

Compounds:
  H2O (C00001, H2O)
  9(S)-HPODE (C14827, C18H32O4)
  Colneleate (C19827, C18H30O3)

Substrate-product pairs:
  9(S)-HPODE / Colneleate (RC02103)

This reaction is (8E)-9-[(1E,3E)-nona-1,3-dien-1-yloxy]non-8-enoate synthase.
KEGG reaction R09699

Enzymes:
  colneleate synthase (EC 4.2.1.121)

Cross-references:
  RHEA: 28177
